Pathway figure: Gestational kynurenine metabolites mediate effects of pregnancy adiposity on child negative affect
Paper: Gestational kynurenine metabolites mediate effects of pregnancy adiposity on child negative affect. Hanna C. Gustafsson, et al. J Child Psychol Psychiatry. 2025 Nov 11;67(6). PMC12747775, F1
Candidate Homo sapiens genes, from OCR of the figure and alias matching: IDO2, IDO1, TDO2, AFMID, KYAT1, AADAT, KYNU, GOT2, KYAT3, KMO, HAAO, ACMSD, QPRT

Caption: Kynurenine pathway schematic
